arginine deiminase
Rhea reaction RHEA:19597

Enzyme classification: EC 3.5.3.6, arginine deiminase
Equation: L-arginine + H2O = L-citrulline + NH4(+)
Participants:
- L-arginine [L-argininium(1+)]: CHEBI:32682; formula C6H15N4O2, charge 1; SMILES NC(=[NH2+])NCCC[C@H]([NH3+])C(=O)[O-]
- H2O [water]: CHEBI:15377; formula H2O, charge 0; SMILES O
- L-citrulline [L-citrulline zwitterion]: CHEBI:57743; formula C6H13N3O3, charge 0; SMILES NC(=O)NCCC[C@H]([NH3+])C(=O)[O-]
- NH4(+) [ammonium]: CHEBI:28938; formula H4N, charge 1; SMILES [NH4+]
Reaction SMILES (left to right): NC(=[NH2+])NCCC[C@H]([NH3+])C(=O)[O-].[H]O[H]>>NC(=O)NCCC[C@H]([NH3+])C(=O)[O-].[H][N+]([H])([H])[H]
Status: approved, chemically balanced.
Gene Ontology function: GO:0016990 arginine deiminase activity
Cross-references: MetaCyc ARGININE-DEIMINASE-RXN; KEGG R00552

Enzymes curated in Swiss-Prot (148 proteins, 146 organisms):
- Aliivibrio fischeri (strain ATCC 700601 / ES114) (Vibrio fischeri): arcA, Arginine deiminase (Q5E7U3; by sequence model)
- Aliivibrio fischeri (strain MJ11) (Vibrio fischeri): arcA, Arginine deiminase (B5F9Q1; by sequence model)
- Aliivibrio salmonicida (strain LFI1238) (Vibrio salmonicida (strain LFI1238)): arcA, Arginine deiminase (B6EMS7; by sequence model)
- Bacillus cereus (strain AH820): arcA, Arginine deiminase (B7JN59; by sequence model)
- Bacillus cereus (strain ATCC 10987 / NRS 248): arcA, Arginine deiminase (Q73E87; by sequence model)
- Bacillus cereus (strain ATCC 14579 / DSM 31 / CCUG 7414 / JCM 2152 / NBRC 15305 / NCIMB 9373 / NCTC 2599 / NRRL B-3711): arcA, Arginine deiminase (Q81II1; by sequence model)
- Bacillus cereus (strain B4264): arcA, Arginine deiminase (B7H7F6; by sequence model)
- Bacillus cereus (strain G9842): arcA, Arginine deiminase (B7IV32; by sequence model)
- Bacillus cytotoxicus (strain DSM 22905 / CIP 110041 / 391-98 / NVH 391-98): arcA, Arginine deiminase (A7GKP8; by sequence model)
- Bacillus licheniformis (strain ATCC 14580 / DSM 13 / JCM 2505 / CCUG 7422 / NBRC 12200 / NCIMB 9375 / NCTC 10341 / NRRL NRS-1264 / Gibson 46): arcA, Arginine deiminase (O86131)
- Bacillus thuringiensis (strain Al Hakam): arcA, Arginine deiminase (A0R969; by sequence model)
- Bacillus thuringiensis subsp. konkukian (strain 97-27): arcA, Arginine deiminase (Q6HP29; by sequence model)
- Borrelia duttonii (strain Ly): arcA, Arginine deiminase (B5RN40; by sequence model)
- Borrelia garinii subsp. bavariensis (strain ATCC BAA-2496 / DSM 23469 / PBi) (Borreliella bavariensis): arcA, Arginine deiminase (Q65ZT1; by sequence model)
- Borrelia recurrentis (strain A1): arcA, Arginine deiminase (B5RQH8; by sequence model)
- Borrelia turicatae (strain 91E135): arcA, Arginine deiminase (A1R0R8; by sequence model)
- Borreliella afzelii (Borrelia afzelii): arcA, Arginine deiminase (O51896)
- Borreliella afzelii (strain PKo) (Borrelia afzelii): arcA, Arginine deiminase (Q0SM08; by sequence model)
- Borreliella burgdorferi (strain ATCC 35210 / DSM 4680 / CIP 102532 / B31) (Borrelia burgdorferi): arcA, Arginine deiminase (O51781)
- Borreliella burgdorferi (strain ZS7) (Borrelia burgdorferi): arcA, Arginine deiminase (B7J0T5; by sequence model)
- Bradyrhizobium diazoefficiens (strain JCM 10833 / BCRC 13528 / IAM 13628 / NBRC 14792 / USDA 110): arcA, Arginine deiminase (Q89DX7; by sequence model)
- Burkholderia mallei (strain ATCC 23344): arcA, Arginine deiminase (Q62KD9; by sequence model)
- Burkholderia pseudomallei (strain K96243): arcA, Arginine deiminase (Q63U73; by sequence model)
- Chelativorans sp. (strain BNC1): arcA, Arginine deiminase (Q11G43; by sequence model)
- Chromobacterium violaceum (strain ATCC 12472 / DSM 30191 / JCM 1249 / CCUG 213 / NBRC 12614 / NCIMB 9131 / NCTC 9757 / MK): arcA, Arginine deiminase (Q7NRJ9; by sequence model)
- Clostridium perfringens (strain 13 / Type A): arcA, Arginine deiminase (P0C2E1)
- Clostridium perfringens (strain ATCC 13124 / DSM 756 / JCM 1290 / NCIMB 6125 / NCTC 8237 / Type A): arcA, Arginine deiminase (Q0TUR5)
- Clostridium perfringens (strain SM101 / Type A): arcA, Arginine deiminase (Q0SWK6; by sequence model)
- Corynebacterium aurimucosum (strain ATCC 700975 / DSM 44827 / CIP 107346 / CN-1) (Corynebacterium nigricans): arcA, Arginine deiminase (C3PEE7; by sequence model)
- Cutibacterium acnes (strain DSM 16379 / KPA171202) (Propionibacterium acnes): arcA, Arginine deiminase (Q6AA78; by sequence model)
- Dichelobacter nodosus (strain VCS1703A): arcA, Arginine deiminase (A5EXR1; by sequence model)
- Dinoroseobacter shibae (strain DSM 16493 / NCIMB 14021 / DFL 12): arcA, Arginine deiminase (A8LN36; by sequence model)
- Ectopseudomonas mendocina (strain ymp) (Pseudomonas mendocina): arcA, Arginine deiminase (A4XRA9; by sequence model)
- Enterococcus faecalis (strain ATCC 700802 / V583): arcA, Arginine deiminase (Q93K67; by sequence model)
- Escherichia coli O1:K1 / APEC: arcA, Arginine deiminase (A1AJF5; by sequence model)
- Escherichia coli O6:H1 (strain CFT073 / ATCC 700928 / UPEC): arcA, Arginine deiminase (Q8FAD9)
- Escherichia coli O7:K1 (strain IAI39 / ExPEC): arcA, Arginine deiminase (B7NUG6; by sequence model)
- Escherichia coli O81 (strain ED1a): arcA, Arginine deiminase (B7MSY5; by sequence model)
- Escherichia fergusonii (strain ATCC 35469 / DSM 13698 / CCUG 18766 / IAM 14443 / JCM 21226 / LMG 7866 / NBRC 102419 / NCTC 12128 / CDC 0568-73): arcA, Arginine deiminase (B7LMS3; by sequence model)
- Hahella chejuensis (strain KCTC 2396): arcA, Arginine deiminase (Q2SB21; by sequence model)
- Halobacterium salinarum (strain ATCC 29341 / DSM 671 / R1): arcA, Arginine deiminase (B0R9X5)
- Halothermothrix orenii (strain H 168 / OCM 544 / DSM 9562): arcA, Arginine deiminase (B8D2J5; by sequence model)
- Lactococcus lactis subsp. cremoris (strain MG1363): arcA, Arginine deiminase (Q9K576; by sequence model)
- Lactococcus lactis subsp. lactis (strain IL1403) (Streptococcus lactis): arcA, Arginine deiminase (P58013)
- Latilactobacillus sakei (Lactobacillus sakei): arcA, Arginine deiminase (O53088)
- Latilactobacillus sakei subsp. sakei (strain 23K) (Lactobacillus sakei subsp. sakei): arcA, Arginine deiminase (Q38YQ6; by sequence model)
- Lentilactobacillus hilgardii (Lactobacillus hilgardii): arcA, Arginine deiminase (Q8G999; by sequence model)
- Levilactobacillus brevis (strain ATCC 367 / BCRC 12310 / CIP 105137 / JCM 1170 / LMG 11437 / NCIMB 947 / NCTC 947) (Lactobacillus brevis): arcA, Arginine deiminase (Q03NY8; by sequence model)
- Limosilactobacillus fermentum (strain NBRC 3956 / LMG 18251) (Lactobacillus fermentum): arcA, Arginine deiminase (B2GAF4; by sequence model)
- Limosilactobacillus reuteri (strain DSM 20016) (Lactobacillus reuteri): arcA, Arginine deiminase (A5VIN9; by sequence model)
- Limosilactobacillus reuteri subsp. reuteri (strain JCM 1112) (Lactobacillus reuteri): arcA, Arginine deiminase (B2G669; by sequence model)
- Listeria innocua serovar 6a (strain ATCC BAA-680 / CLIP 11262): arcA, Arginine deiminase (Q92FR7; by sequence model)
- Listeria monocytogenes serotype 4a (strain HCC23): arcA, Arginine deiminase (B8DAM3; by sequence model)
- Listeria monocytogenes serotype 4b (strain CLIP80459): arcA, Arginine deiminase (C1KV84; by sequence model)
- Listeria monocytogenes serotype 4b (strain F2365): arcA, Arginine deiminase (Q725C1; by sequence model)
- Listeria monocytogenes serovar 1/2a (strain ATCC BAA-679 / EGD-e): arcA, Arginine deiminase (Q8YAS0; by sequence model)
- Listeria welshimeri serovar 6b (strain ATCC 35897 / DSM 20650 / CCUG 15529 / CIP 8149 / NCTC 11857 / SLCC 5334 / V8): arcA, Arginine deiminase (A0AEM0; by sequence model)
- Marinomonas sp. (strain MWYL1): arcA, Arginine deiminase (A6VWS0; by sequence model)
- Mesorhizobium japonicum (strain LMG 29417 / CECT 9101 / MAFF 303099) (Mesorhizobium loti (strain MAFF 303099)): arcA, Arginine deiminase (Q988I1; by sequence model)
- Metamycoplasma arthritidis (strain 158L3-1) (Mycoplasma arthritidis): arcA, Arginine deiminase (B3PNI8; by sequence model)
- Metamycoplasma hominis (Mycoplasma hominis): arcA, Arginine deiminase (P41141)
- Mycobacterium avium (strain 104): arcA, Arginine deiminase (A0QBT9; by sequence model)
- Mycobacterium bovis (strain ATCC BAA-935 / AF2122/97): arcA, Arginine deiminase (P63552)
- Mycobacterium bovis (strain BCG / Pasteur 1173P2): arcA, Arginine deiminase (A1KHD9; by sequence model)
- Mycobacterium bovis (strain BCG / Tokyo 172 / ATCC 35737 / TMC 1019): arcA, Arginine deiminase (C1ALZ2; by sequence model)
- Mycobacterium marinum (strain ATCC BAA-535 / M): arcA, Arginine deiminase (B2HDL4; by sequence model)
- Mycobacterium tuberculosis (strain ATCC 25177 / H37Ra): arcA, Arginine deiminase (A5U144; by sequence model)
- Mycobacterium tuberculosis (strain ATCC 25618 / H37Rv): arcA, Arginine deiminase (P9WQ05)
- Mycobacterium tuberculosis (strain CDC 1551 / Oshkosh): arcA, Arginine deiminase (P9WQ04)
- Mycobacterium ulcerans (strain Agy99): arcA, Arginine deiminase (A0PW79; by sequence model)
- Mycolicibacterium gilvum (strain PYR-GCK) (Mycobacterium gilvum (strain PYR-GCK)): arcA, Arginine deiminase (A4T6Q0; by sequence model)
- Mycoplasma capricolum subsp. capricolum (strain California kid / ATCC 27343 / NCTC 10154): arcA, Arginine deiminase (Q2ST29; by sequence model)
- Mycoplasmoides pneumoniae (strain ATCC 29342 / M129 / Subtype 1) (Mycoplasma pneumoniae): arcA, Putative arginine deiminase (P75475)
- Mycoplasmopsis arginini (Mycoplasma arginini): arcA, Arginine deiminase (P23793)
- Oenococcus oeni (strain ATCC BAA-331 / PSU-1): arcA, Arginine deiminase (Q04EV5; by sequence model)
- Pediococcus pentosaceus (strain ATCC 25745 / CCUG 21536 / LMG 10740 / 183-1w): arcA, Arginine deiminase (Q03DS2; by sequence model)
- Pseudomonas aeruginosa (strain ATCC 15692 / DSM 22644 / CIP 104116 / JCM 14847 / LMG 12228 / 1C / PRS 101 / PAO1): arcA, Arginine deiminase (P13981)
- Pseudomonas putida (Arthrobacter siderocapsulatus): arcA, Arginine deiminase (P41142)
- Pseudomonas putida (strain ATCC 47054 / DSM 6125 / CFBP 8728 / NCIMB 11950 / KT2440): arcA, Arginine deiminase (Q88P52; by sequence model)
- Rhizobium etli: arcA, Arginine deiminase (O31017)
- Rhizobium etli (strain CIAT 652): arcA, Arginine deiminase (B3PWQ6; by sequence model)
- Rhizobium meliloti (strain 1021) (Ensifer meliloti) (Sinorhizobium meliloti): arcA2, Arginine deiminase 2 (Q92YG5); arcA1, Arginine deiminase 1 (Q92ZT2)
- Rhodococcus erythropolis (strain PR4 / NBRC 100887): arcA, Arginine deiminase (C1A399; by sequence model)
- Rhodococcus jostii (strain RHA1): arcA, Arginine deiminase (Q0S4V3; by sequence model)
- Rhodococcus opacus (strain B4): arcA, Arginine deiminase (C1AXW8; by sequence model)
- Salmonella arizonae (strain ATCC BAA-731 / CDC346-86 / RSK2980): arcA, Arginine deiminase (A9MEV5; by sequence model)
- Salmonella choleraesuis (strain SC-B67): arcA, Arginine deiminase (Q57GD5; by sequence model)
- Salmonella paratyphi C (strain RKS4594): arcA, Arginine deiminase (C0Q7C5; by sequence model)
- Salmonella typhi: arcA, Arginine deiminase (Q8Z125; by sequence model)
- Salmonella typhimurium (strain LT2 / SGSC1412 / ATCC 700720): arcA, Arginine deiminase (Q8ZK33; by sequence model)
- Staphylococcus aureus (strain COL): arcA, Arginine deiminase (Q5HCR2; by sequence model)
- Staphylococcus aureus (strain JH1): arcA, Arginine deiminase (A6U519; by sequence model)
- Staphylococcus aureus (strain JH9): arcA, Arginine deiminase (A5IW62; by sequence model)
- Staphylococcus aureus (strain MRSA252): arcA, Arginine deiminase (Q6GDG7; by sequence model)
- Staphylococcus aureus (strain MSSA476): arcA, Arginine deiminase (Q6G639; by sequence model)
- Staphylococcus aureus (strain MW2): arcA, Arginine deiminase (Q8NUK7; by sequence model)
- Staphylococcus aureus (strain Mu3 / ATCC 700698): arcA, Arginine deiminase (A7X719; by sequence model)
- Staphylococcus aureus (strain Mu50 / ATCC 700699): arcA, Arginine deiminase (P63553; by sequence model)
- Staphylococcus aureus (strain N315): arcA, Arginine deiminase (P63554; by sequence model)
- Staphylococcus aureus (strain NCTC 8325 / PS 47): arcA, Arginine deiminase (Q2FUX7; by sequence model)
- Staphylococcus aureus (strain Newman): arcA, Arginine deiminase (A6QKC4; by sequence model)
- Staphylococcus aureus (strain bovine RF122 / ET3-1): arcA, Arginine deiminase (Q2YZ66; by sequence model)
- Staphylococcus epidermidis (strain ATCC 12228 / FDA PCI 1200): arcA2, Arginine deiminase 2 (Q8CMW1); arcA1, Arginine deiminase 1 (Q8CQG5)
- Staphylococcus epidermidis (strain ATCC 35984 / DSM 28319 / BCRC 17069 / CCUG 31568 / BM 3577 / RP62A): arcA, Arginine deiminase (Q5HKU2; by sequence model)
- Staphylococcus haemolyticus (strain JCSC1435): arcA, Arginine deiminase (Q4L9J9; by sequence model)
- Streptococcus agalactiae serotype III (strain NEM316): arcA, Arginine deiminase (Q8E2K0; by sequence model)
- Streptococcus agalactiae serotype Ia (strain ATCC 27591 / A909 / CDC SS700): arcA, Arginine deiminase (Q3JYE2; by sequence model)
- Streptococcus agalactiae serotype V (strain ATCC BAA-611 / 2603 V/R): arcA, Arginine deiminase (Q8DWQ2; by sequence model)
- Streptococcus equi subsp. equi (strain 4047): arcA, Arginine deiminase (C0MBK4; by sequence model)
- Streptococcus equi subsp. zooepidemicus (strain H70): arcA, Arginine deiminase (C0MD79; by sequence model)
- Streptococcus equi subsp. zooepidemicus (strain MGCS10565): arcA, Arginine deiminase (B4U1S0; by sequence model)
- Streptococcus gordonii (strain Challis / ATCC 35105 / BCRC 15272 / CH1 / DL1 / V288): arcA, Arginine deiminase (A8AYL1; by sequence model)
- Streptococcus pneumoniae (strain 70585): arcA, Arginine deiminase (C1CAZ3; by sequence model)
- Streptococcus pneumoniae (strain ATCC 700669 / Spain 23F-1): arcA, Arginine deiminase (B8ZPY7; by sequence model)
- Streptococcus pneumoniae (strain CGSP14): arcA, Arginine deiminase (B2ING9; by sequence model)
- Streptococcus pneumoniae (strain Hungary19A-6): arcA, Arginine deiminase (B1I9W0; by sequence model)
- Streptococcus pneumoniae (strain JJA): arcA, Arginine deiminase (C1CHE6; by sequence model)
- Streptococcus pneumoniae (strain P1031): arcA, Arginine deiminase (C1CNC2; by sequence model)
- Streptococcus pneumoniae (strain Taiwan19F-14): arcA, Arginine deiminase (C1CU66; by sequence model)
- Streptococcus pneumoniae serotype 19F (strain G54): arcA, Arginine deiminase (B5E3F7; by sequence model)
- Streptococcus pneumoniae serotype 4 (strain ATCC BAA-334 / TIGR4): arcA, Arginine deiminase (Q97NA4; by sequence model)
- Streptococcus pyogenes: arcA, Arginine deiminase (P0C0B3)
- Streptococcus pyogenes serotype M1: arcA, Arginine deiminase (P0C0B4)
- Streptococcus pyogenes serotype M12 (strain MGAS2096): arcA, Arginine deiminase (Q1JAR2; by sequence model)
- Streptococcus pyogenes serotype M12 (strain MGAS9429): arcA, Arginine deiminase (Q1JKW3; by sequence model)
- Streptococcus pyogenes serotype M18 (strain MGAS8232): arcA, Arginine deiminase (P68770)
- Streptococcus pyogenes serotype M2 (strain MGAS10270): arcA, Arginine deiminase (Q1JFY9; by sequence model)
- Streptococcus pyogenes serotype M28 (strain MGAS6180): arcA, Arginine deiminase (Q48SI7; by sequence model)
- Streptococcus pyogenes serotype M3 (strain ATCC BAA-595 / MGAS315): arcA, Arginine deiminase (P0CZ64; by sequence model)
- Streptococcus pyogenes serotype M3 (strain SSI-1): arcA, Arginine deiminase (P0CZ65; by sequence model)
- Streptococcus pyogenes serotype M4 (strain MGAS10750): arcA, Arginine deiminase (Q1J5Q4; by sequence model)
- Streptococcus pyogenes serotype M49 (strain NZ131): arcA, Arginine deiminase (B5XMC3; by sequence model)
- Streptococcus pyogenes serotype M5 (strain Manfredo): arcA, Arginine deiminase (P58827)
- Streptococcus pyogenes serotype M6 (strain ATCC BAA-946 / MGAS10394): arcA, Arginine deiminase (Q5XAY2)
- Streptococcus sanguinis (strain SK36): arcA, Arginine deiminase (A3CLW6; by sequence model)
- Streptococcus uberis (strain ATCC BAA-854 / 0140J): arcA, Arginine deiminase (B9DUZ0; by sequence model)
- Streptomyces coelicolor (strain ATCC BAA-471 / A3(2) / M145): arcA, Arginine deiminase (Q9RJN1)
- Tolumonas auensis (strain DSM 9187 / NBRC 110442 / TA 4): arcA, Arginine deiminase (C4LA78; by sequence model)
- Treponema denticola (strain ATCC 35405 / DSM 14222 / CIP 103919 / JCM 8153 / KCTC 15104): arcA, Arginine deiminase (Q73QJ2; by sequence model)
- Vibrio campbellii (strain ATCC BAA-1116): arcA, Arginine deiminase (A7MSD7; by sequence model)
- Vibrio cholerae serotype O1 (strain ATCC 39315 / El Tor Inaba N16961): arcA, Arginine deiminase (Q9KUU2; by sequence model)
- Vibrio cholerae serotype O1 (strain ATCC 39541 / Classical Ogawa 395 / O395): arcA, Arginine deiminase (A5F8P7; by sequence model)
- Vibrio cholerae serotype O1 (strain M66-2): arcA, Arginine deiminase (C3LRF4; by sequence model)
- Vibrio parahaemolyticus serotype O3:K6 (strain RIMD 2210633): arcA, Arginine deiminase (Q87LG0; by sequence model)
- Vibrio vulnificus (strain CMCP6): arcA, Arginine deiminase (Q8DCF4; by sequence model)
- Vibrio vulnificus (strain YJ016): arcA, Arginine deiminase (Q7MHF3; by sequence model)

Literature: PMID:29202526, PMID:13158183, PMID:681335, PMID:27538511, PMID:12999797, PMID:13445192
